Pathway: ADP-L-glycero-beta-D-manno-heptose biosynthesis
Organism: Actinobacillus pleuropneumoniae serotype 7 (strain AP76)

Class: Nucleotide-sugar biosynthesis

Sub-pathway: ADP-L-glycero-beta-D-manno-heptose from D-glycero-beta-D-manno-heptose 7-phosphate
Step 4 of 4: ADP-L-glycero-D-manno-heptose-6-epimerase, gene hldD (APP7_1770), UniProt B3GYT6, EC 5.1.3.20
  ADP-D-glycero-beta-D-manno-heptose = ADP-L-glycero-beta-D-manno-heptose [RHEA:17577]
  Cofactors: NADP(+)
  Evidence for the pathway: by sequence model
